Organism: Equisetum arvense (Field horsetail) (Common horsetail)

Member: Chalcone synthase, gene CHS, UniProt Q9MBB1, EC 2.3.1.74
  (E)-4-coumaroyl-CoA + 3 malonyl-CoA + 3 H(+) = 2',4,4',6'-tetrahydroxychalcone + 3 CO2 + 4 CoA [RHEA:11128]
  Function: The primary product of this enzyme is 4,2',4',6'-tetrahydroxychalcone (also termed naringenin-chalcone or chalcone) which can under specific conditions spontaneously isomerize into naringenin.

Pathway: flavonoid biosynthesis (secondary metabolite biosynthesis) in Equisetum arvense (Field horsetail) (Common horsetail).
